MIBiG BGC0000082: kijanimicin

Organism: Actinomadura kijaniata (NCBI taxon 46161)
Biosynthetic class: PKS
Locus: EU301739.1
Annotation: completeness unknown, quality questionable.

Compounds
kijanimicin: C67H100N2O24, 1316.6666 Da; SMILES C[C@H]1C[C@@H]([C@@H]([C@@H]2[C@@H]1[C@]3([C@@H](C=C2)/C(=C\C[C@@H](/C(=C/[C@@H]4C=C([C@@H](C[C@@]45C(=O)C(=C(O5)O)C3=O)C)CO)/C)O[C@H]6C[C@]([C@H]([C@H](O6)C)NC(=O)OC)(C)[N+](=O)[O-])/C)C)O[C@H]7C[C@H]([C@H]([C@@H](O7)C)O)O[C@H]8C[C@H]([C@H]([C@@H](O8)C)O[C@@H]9C[C@H]([C@H]([C@@H](O9)C)OC)O)O[C@H]1C[C@H]([C@H]([C@@H](O1)C)O)O)C; bioactivity: antibacterial; database ids pubchem:24839883

Genes, in cluster order
ACB46462.1 (312 aa, + strand): fructokinase. predicted role: biosynthetic, additional
KijA1 (ACB46463.1; 274 aa, - strand): sugar-O-methyltransferase
KijA2 (ACB46464.1; 326 aa, - strand): unknown. predicted role: biosynthetic, additional
KijA3 (ACB46465.1; 392 aa, - strand): p450 monooxygenase. predicted role: biosynthetic, additional; domains p450
KijA4 (ACB46466.1; 426 aa, - strand): glycosyltransferase. predicted role: biosynthetic, additional; domains MGT
KijA5 (ACB46467.1; 487 aa, + strand): efflux permease. predicted role: transport
KijA6 (ACB46468.1; 103 aa, - strand): heat shock protein GroES
KijA7 (ACB46469.1; 542 aa, - strand): heat shock protein GroEL. predicted role: other
KijA8 (ACB46470.1; 210 aa, + strand): TetR type regulatory protein. predicted role: regulatory
KijS4 (ACB46471.1; 3921 aa, - strand): polyketide synthase. predicted role: biosynthetic; domain order PKS_Docking_Nterm - PKS_KS(Modular-KS) - PKS_AT - PKS_DH - PKS_ER - PKS_KR - PKS_PP - PKS_KS(Modular-KS) - PKS_AT - PKS_DH - PKS_KR - ACP - PKS_Docking_Cterm
KijB1 (ACB46472.1; 479 aa, + strand): sugar 2,3-dehydratase
KijB2 (ACB46473.1; 256 aa, + strand): thioesterase. predicted role: biosynthetic, additional; domain order Thioesterase
KijB3 (ACB46474.1; 505 aa, + strand): FAD-dependent oxidoreductase. predicted role: biosynthetic, additional
KijC1 (ACB46475.1; 401 aa, + strand): glycosyltransferase. predicted role: biosynthetic; domains MGT
KijC2 (ACB46476.1; 331 aa, - strand): sugar 4-ketoreductase. predicted role: biosynthetic, additional; domains RmlD_sub_bind
KijC3 (ACB46477.1; 417 aa, - strand): glycosyltransferase. predicted role: biosynthetic; domains MGT
KijC4 (ACB46478.1; 397 aa, - strand): glycosyltransferase. predicted role: biosynthetic; domains MGT
KijC5 (ACB46479.1; 199 aa, + strand): TetR type regulatory protein. predicted role: regulatory
KijE (ACB46480.1; 617 aa, - strand): hydrolase superfamily dihydrolipoamide acyltransferase-like protein
KijD (ACB46481.1; 75 aa, - strand): ACP
KijC (ACB46482.1; 628 aa, - strand): FkbH-like protein. predicted role: biosynthetic, additional; domain order FkbH
KijB (ACB46483.1; 342 aa, - strand): ketoacyl acylcarrier protein synthase III. predicted role: biosynthetic, additional; domains fabH
KijA (ACB46484.1; 490 aa, - strand): FAD-dependent oxidoreductase. predicted role: biosynthetic, additional
KijS5 (ACB46485.1; 1470 aa, - strand): polyketide synthase. predicted role: biosynthetic; domain order PKS_Docking_Nterm - PKS_KS(Modular-KS) - PKS_AT - PKS_KR - ACP
KijS3 (ACB46486.1; 1792 aa, - strand): polyketide synthase. predicted role: biosynthetic; domain order PKS_KS(Modular-KS) - PKS_AT - PKS_DH - PKS_KR - ACP - PKS_Docking_Cterm
KijS2 (ACB46487.1; 6872 aa, - strand): polyketide synthase. predicted role: biosynthetic; domain order PKS_Docking_Nterm - PKS_KS(Modular-KS) - PKS_AT - PKS_DH - PKS_KR - ACP - PKS_KS(Modular-KS) - PKS_AT - PKS_DH - PKS_KR - PKS_PP - PKS_KS(Modular-KS) - PKS_AT - PKS_DH - PKS_KR - ACP - PKS_KS(Modular-KS) - PKS_AT - PKS_DH - PKS_KR - ACP - PKS_Docking_Cterm
KijS1 (ACB46488.1; 6241 aa, - strand): polyketide synthase. predicted role: biosynthetic; domain order PKS_KS(Hybrid-KS) - PKS_AT - PKS_PP - PKS_KS(Modular-KS) - PKS_AT - PKS_DH - PKS_KR - PKS_PP - PKS_KS(Modular-KS) - PKS_AT - PKS_DH - PKS_KR - PKS_PP - PKS_KS(Modular-KS) - PKS_AT - PKS_DH - PKS_KR - PKS_PP - PKS_Docking_Cterm
KijD1 (ACB46489.1; 414 aa, - strand): sugar 3-C-methyl transferase
KijD2 (ACB46490.1; 373 aa, - strand): sugar 3-aminotransferase. predicted role: biosynthetic, additional; domains DegT_DnrJ_EryC1
KijD3 (ACB46491.1; 437 aa, - strand): FAD-dependent oxidoreductase. predicted role: biosynthetic; domains CaiA, Acyl-CoA_dh_N, Acyl-CoA_dh_M, Acyl-CoA_dh_1
KijD4 (ACB46492.1; 342 aa, - strand): sugar 4,6-dehydratase. predicted role: biosynthetic, additional; domain order NAD_binding_4
KijD5 (ACB46493.1; 298 aa, - strand): sugar nucleotidyltransferase. predicted role: biosynthetic, additional; domains NTP_transf_3
KijD6 (ACB46494.1; 179 aa, - strand): NADPH-dependent flavin reductase. predicted role: biosynthetic, additional
KijD7 (ACB46495.1; 383 aa, - strand): sugar 4-aminotransferase. predicted role: biosynthetic, additional; domain order Aminotran_5
KijD8 (ACB46496.1; 260 aa, + strand): SAM-dependent methyltransferase. predicted role: biosynthetic, additional; domain order oMT
KijD9 (ACB46497.1; 391 aa, - strand): glycosyltransferase. predicted role: biosynthetic, additional; domains MGT
KijD10 (ACB46498.1; 332 aa, - strand): sugar 3-ketoreductase. predicted role: biosynthetic, additional
KijD11 (ACB46499.1; 202 aa, - strand): sugar 5-epimerase. predicted role: biosynthetic, additional; domains dTDP_sugar_isom
KijD12 (ACB46500.1; 267 aa, - strand): TetR type regulatory protein. predicted role: regulatory
ACB46501.1 (309 aa, - strand): D-ala, D-ala carboxypeptidase
ACB46502.1 (195 aa, + strand): conserved hypothetical protein
ACB46503.1 (206 aa, - strand): permease
ACB46504.1 (466 aa, - strand): selenium binding protein

References: PMID 17985890